Candidate Homo sapiens genes, from OCR of the figure and alias matching: TSG101

Caption: Figure 1. (A) Interactions between endocytic and autophagic pathways. The endosomal system allows the sorting of membrane lipids and proteins to the lysosome for degradation. The degradation of membrane proteins which is triggered by ubiquitylation and the subsequent delivery of cargoes to the intralumenal vesicles (ILV) of a late endosomal compartment, called multi-vesicular body (MVB), required the ESCRT machinery. Ultimately, ILVs are degraded after fusion with the lysosome. Induction of the autophagic degradative pathway drives the expansion of a small flat membrane bag, named the phagophore, which sequesters cytoplasmic cargoes. After completion and closure, a double-membrane autophagosome is formed, which then fuses with the lysosome to forme an autolysosome. Alternatively, autophagosomes can fuse with early endosomes and MVBs to generate amphisomes containing both cytoplasmic cargo and endocytosed materials which finally fuse with lysosomes. (B-C). Main models to explain the increase of autophagosomes in ESCRT mutants. (B) The inactivation of ESCRT machinery leads to the accumulation of autophagosomes because the endosomes are abnormal. A blockage (red bar) of autophagosome-lysosome fusion is then responsible for the increase of autophagosomes but the autophagic degradation is inhibited. (C) The inactivation of ESCRT machinery promotes the induction of a functional autophagic flux (green arrow) in response to homeostasis defect. A defect in signaling or in the “feeding status” due to the presence of abnormal endosomes alters cell homeostasis. To correct this imbalance, the cell generates a signal which triggers a functional autophagic flux increase. Note that these two models are not mutually exclusive.
Paper: Need an ESCRT for autophagosomal maturation?. Marion Manil-Segalén, et al. Commun Integr Biol. 2012 Nov 1;5(6):566-571. PMC3541323, F1
Pathway figure: Need an ESCRT for autophagosomal maturation?
